Possible Homo sapiens genes, matched automatically to the figure's text: STAT4, EIF2AK3, FLT3, STAT2, IL27RA, STAT5A, STAT5B, IL27, STAT1, STAT6, STAT3

Caption: Illustration of pathway differences between FLT3-ITD and FLT3-WT samples. Red coloring of readouts and bold lines indicate increased pathway activity. White coloring and non-bold lines indicate decreased pathway activity. Dotted line from FLT3L to p-Stat5 in FLT3-WT samples indicates connectivity in a subset of patients. Red “X” indicates DNA Damage. Faded modulators (FLT3L, IL-27) in FLT3-ITD indicate decreased modulator induced signaling.
Paper: Functional Characterization of FLT3 Receptor Signaling Deregulation in Acute Myeloid Leukemia by Single Cell Network Profiling (SCNP). David B. Rosen, et al. PLoS One. 2010;5(10):e13543. PMC2965086, F6
Pathway figure: Functional Characterization of FLT3 Receptor Signaling Deregulation in Acute Myeloid Leukemia by Single Cell Network Profiling (SCNP)
